Drug: Flucytosine (JP19/USP/INN)
KEGG drug D00323
Also called: Ancobon (TN)

[Properties]
- Formula: C4H4FN3O
- Exact mass: 129.0338
- Mol weight: 129.09

[Efficacy]
- Antifungal, Nucleic acid biosynthesis inhibitor

[Diseases]
- Candidiasis
- Cryptococcosis

[Targets]
- TYMS

[Pathways of the targets]
- Pyrimidine metabolism (ko00240)

[Classification]
- Anatomical Therapeutic Chemical (ATC) classification > D DERMATOLOGICALS > D01 ANTIFUNGALS FOR DERMATOLOGICAL USE > D01A ANTIFUNGALS FOR TOPICAL USE > D01AE Other antifungals for topical use > D01AE21 Flucytosine
- Anatomical Therapeutic Chemical (ATC) classification > J ANTIINFECTIVES FOR SYSTEMIC USE > J02 ANTIMYCOTICS FOR SYSTEMIC USE > J02A ANTIMYCOTICS FOR SYSTEMIC USE > J02AX Other antimycotics for systemic use > J02AX01 Flucytosine
- USP drug classification > Antifungals > Flucytosine
- Therapeutic category of drugs in Japan > 6  Agents against pathologic organisms and parasites > 62  Chemotherapeutics > 629  Miscellaneous > 6290  Miscellaneous
- Antimicrobials > Antifungals > Nucleic acid synthesis inhibitor > Fluoropyrimidine
- Antimicrobials abbreviations > Antifungals > Nucleic acid synthesis inhibitor > Fluoropyrimidine
- Drugs listed in the Japanese Pharmacopoeia > Chemicals

[Comment]
- Fluoropymidine derivative
- Flucytosine is converted into Fluorouracil by susceptible fungal cells.
- Therapeutic category: 6290
- ATC code: D01AE21 J02AX01
- Product: D00323<JP/US>

[Cross-references]
- CAS: 2022-85-7
- PubChem: 7847389
- ChEBI: 5100
- PDB-CCD: 1LD[PDBj]
- LigandBox: D00323
- J-GLOBAL: J3.695A
